Reaction: hydrogencarbonate [side 1] + 2,4-dinitrophenyl-S-glutathione [side 1] + prostaglandin G2 [side 2] = hydrogencarbonate [side 2] + 2,4-dinitrophenyl-S-glutathione [side 2] + prostaglandin G2 [side 1]
Mass and charge balanced. Transport between compartments.
Compounds:
- hydrogencarbonate (MNXM1094693; chebi:17544), CHO3, charge -1, SMILES [H]OC(=O)[O-]
- 2,4-dinitrophenyl-S-glutathione (MNXM1101886; chebi:133977), C16H18N5O10S, charge -1, SMILES [NH3+][C@@H](CCC(=O)N[C@@H](CSC1=C([N+](=O)[O-])C=C([N+](=O)[O-])C=C1)C(=O)NCC(=O)[O-])C(=O)[O-]
- prostaglandin G2 (MNXM1103934; chebi:82629), C20H31O6, charge -1, SMILES CCCCC[C@@H](/C=C/[C@@H]1[C@@H](C/C=C\CCCC(=O)[O-])[C@@H]2C[C@H]1OO2)OO

The same reaction in each source database:
- BiGG: Bicarbonate [extracellular] + S-glutathionyl-2-4-dinitrobenzene [extracellular] + Prostaglandin-g2 [cytosol] = Bicarbonate [cytosol] + S-glutathionyl-2-4-dinitrobenzene [cytosol] + Prostaglandin-g2 [extracellular]

Names: Resistance-Nodulation-Cell Division (RND)
EC numbers: 2.A.60.1.5
Source identifiers: BiGG r2300
MetaNetX MNXR106197
